Target: GluA2
Class: ligand-gated ion channel
Family: Ionotropic glutamate receptors
Genes: human GRIA2; mouse Gria2; rat Gria2

Ligands:
1. Approved drug: aniracetam (allosteric modulator, positive, non-selective; human)
2. Approved drug: cyclothiazide (allosteric modulator, positive, non-selective; pEC50 5.7; human; PMID 11406188)
3. Approved drug: piracetam (allosteric modulator, positive, non-selective; human)
4. (S)-5-fluorowillardiine (agonist, full agonist, non-selective; human)
5. AMPA (agonist, full agonist, non-selective; human)
6. [3H]AMPA (agonist, full agonist, non-selective; human)
7. CX516 (allosteric modulator, positive, non-selective; human)
8. CX546 (allosteric modulator, positive, non-selective; human)
9. IDRA-21 (allosteric modulator, positive, non-selective; human)
10. LY392098 (allosteric modulator, positive, non-selective; pEC50 6.7; human; PMID 11406188)
11. LY404187 (allosteric modulator, positive, non-selective; pEC50 6.8; human; PMID 11406188)
12. LY503430 (allosteric modulator, positive, non-selective; human)
13. S18986 (allosteric modulator, positive, non-selective; human)
14. 4‐BCCA (antagonist; human; PMID 32959886)
15. ATPO (antagonist, selective; human)
16. GYKI53655 (antagonist, selective; human)
17. GYKI53784 (antagonist, selective; human; active isomer, non-competitive)
18. NBQX (antagonist, selective; human)
19. [3H]CNQX (antagonist, non-selective; human)
20. talampanel (antagonist; pKi 7.5-7.8; rat; PMID 23402301)
21. tezampanel (antagonist, selective; human)
22. argiotoxin (channel blocker, non-selective; human)